Relations of Homo sapiens TPH1 in PathBank, through Pathway Commons
The pairs below are inferred automatically from reactions and complexes. Any citations are for those, not for the pair itself.

TPH1 catalyses a step that follows the step catalysed by SPR [PMID 1883349, 10727395, 10872454, 12379098, 12511643].